A KEGG ortholog group

## Functional classification
  KEGG Orthology (KO) > Brite Hierarchies > Viral protein families > Viral proteins
  Viral proteins > +ssRNA viruses > Virgaviridae

This ortholog is Virgaviridae capsid protein.
KEGG ortholog K27058
Symbol: s2gp1

## References
  Gustafson G and Armour SL. The complete nucleotide sequence of RNA beta from the type strain of barley stripe mosaic virus. Nucleic Acids Res 14:3895-909 (1986) PMID:3754962
  Clare DK et al. Novel Inter-Subunit Contacts in Barley Stripe Mosaic Virus Revealed by Cryo-Electron Microscopy. Structure 23:1815-1826 (2015) doi:10.1016/j.str.2015.06.028
